Possible Homo sapiens genes, matched automatically to the figure's text: PDGFB

Caption: Metabolic pathways of the differential metabolites. Main canonical pathway with significance p < 0.05 related to the differential metabolites constructing by the Ingenuity Pathway Analysis (IPA).
Paper: A metabonomic study of cardioprotection of ginsenosides, schizandrin, and ophiopogonin D against acute myocardial infarction in rats. Miaomiao Jiang, et al. BMC Complement Altern Med. 2014;14:350. PMC4182767, Figure 5
Pathway figure: Metabolic pathways of the differential metabolites
